demethylmacrocin O-methyltransferase
KEGG ortholog K15995
Symbol: tylE
EC: 2.1.1.102

[Reactions catalysed]
S-Adenosyl-L-methionine + Demethylmacrocin <=> S-Adenosyl-L-homocysteine + Macrocin (R02859)

[Pathways]
Biosynthesis of 12-, 14- and 16-membered macrolides (map00522)
Metabolic pathways (map01100)
Biosynthesis of secondary metabolites (map01110)

[Modules]
Tylosin biosynthesis, methylmalonyl-CoA + malonyl-CoA => tylactone => tylosin (M00773)

[Functional classification]
KEGG Orthology (KO) > Brite Hierarchies > Protein families: metabolism > Polyketide biosynthesis proteins
Enzymes > 2. Transferases > 2.1  Transferring one-carbon groups > 2.1.1  Methyltransferases > 2.1.1.102  demethylmacrocin O-methyltransferase
Polyketide biosynthesis proteins > Polyketide tailoring proteins > Methylase

[Cross-references]
GO: 0030770

[References]
Fouces R et al. The tylosin biosynthetic cluster from Streptomyces fradiae: genetic organization of the left region. Microbiology 145 ( Pt 4):855-68 (1999) doi:10.1099/13500872-145-4-855
Kreuzman AJ et al. Two distinctive O-methyltransferases catalyzing penultimate and terminal reactions of macrolide antibiotic (tylosin) biosynthesis. Substrate specificity, enzyme inhibition, and kinetic mechanism. J Biol Chem 263:15626-33 (1988) PMID:3170602
